Beta-oxidation of unsaturated fatty acids
Organism: Caenorhabditis elegans. WikiPathways WP471.
Classified as: fatty acid beta degradation pathway

Fatty acid beta-oxidation is the catabolic process by which fatty acid molecules are broken down to generate acetyl-CoA, which enters the citric acid cycle.

Interactions:
- Linoleoyl-CoA => cis,cis-3,6-Dodecadienoyl-CoA (catalysed by (B0303.3 (hadb-1), T08B2.7 (ech-1.2), ACADL))
- Linoleoyl-CoA => Acetyl-CoA
- cis,cis-3,6-Dodecadienoyl-CoA => trans,cis-Lauro-2,6-dienoyl-CoA (catalysed by DCI)
- trans,cis-Lauro-2,6-dienoyl-CoA => Acetyl-CoA
- trans,cis-Lauro-2,6-dienoyl-CoA => 4-cis-dexeboyl-CoA (catalysed by (T08B2.7 (ech-1.2), B0303.3 (hadb-1), ACADL))
- 4-cis-dexeboyl-CoA => 2-trans-4-cis-decadienoyl-CoA (catalysed by T08G2.3)
- 2-trans-4-cis-decadienoyl-CoA => 3-trans-decenoyl-CoA (catalysed by F53C11.3 (decr-1.1))
- 3-trans-decenoyl-CoA => trans-Dec-2-enoyl-CoA (catalysed by DCI)
- trans-Dec-2-enoyl-CoA -> [Fatty Acid Beta Oxidation 2] (dashed line)

Genes and proteins (4): ech-1.2, decr-1.1, hadb-1, T08G2.3

Metabolites: 3-trans-decenoyl-CoA, 2-trans-4-cis-decadienoyl-CoA, cis,cis-3,6-Dodecadienoyl-CoA, Linoleoyl-CoA, trans-Dec-2-enoyl-CoA, 4-cis-dexeboyl-CoA, trans,cis-Lauro-2,6-dienoyl-CoA, Acetyl-CoA

Linked pathways: Fatty Acid Beta Oxidation 2
References:
- Elle IC et al. (2012) A method for measuring fatty acid oxidation in C. elegans. Worm. PMID 24058820